CDP diacylglycerol (S. typhimurium) (cpd29711) in ModelSEED biochemistry

Formed in:
- CTP + H+ + 0.02 Phosphatidate (S. typhimurium) <=> PPi + 0.02 CDP diacylglycerol (S. typhimurium) (rxn30476)
Consumed in:
- H2O + 0.02 CDP diacylglycerol (S. typhimurium) <=> CMP + 2 H+ + 0.02 Phosphatidate (S. typhimurium) (rxn30462)
- Glycerol-3-phosphate + 0.02 CDP diacylglycerol (S. typhimurium) <=> CMP + H+ + 0.02 Phosphatidylglycerophosphate (S. typhimurium) (rxn30516)
- L-Serine + 0.02 CDP diacylglycerol (S. typhimurium) <=> CMP + H+ + 0.02 Phosphatidylserine (S. typhimurium) (rxn30521)